Possible Homo sapiens genes, matched automatically to the figure's text: PRMT1, ATM, PRMT5, E2F1, MYC, C6, SKP2

Caption: Cell cycle-dependent regulation of E2F1. (A) It is hypothesized that the E2F1–DP1 heterodimer can mediate proliferation versus apoptosis depending on the cellular levels of E2F1 and its post-translational modifications. Upon mitogenic stimulation binding of pRB is reduced and E2F1 can enhance transcription of cell cycle target genes. However, after DNA damage E2F1 is stabilized by various post-translational modifications and this results in transcription of pro-apoptotic target genes. (B) During early G1 phase E2F1 is maintained in an inactive state via interaction with pRB; this blocks the transcriptional activation domain of E2F1 and furthermore recruits HDACs and the SWI/SNF complex to actively suppress transcription from E2F1 target genes. Upon mitogenic stimulation, cyclin D levels are induced; cyclin D forms a complex with CDK4–6 that phosphorylates pRB and relieves the inhibition from HDACs and the SWI/SNF complex. This allows transcription of several E2F1 target genes, including cyclin E, to proceed. As cyclin E levels accumulate and cells progress toward late G1, the CDK2-cyclin E complex is formed, which hyperphosphorylates pRB to completely dissociate it from E2F1. Subsequently, transcription of several other E2F1 target genes is induced, including cyclin A and DNA replication genes. During late S phase E2F1 is inactivated, the DP1 binding partner is targeted for phosphorylation by CDK2–cyclin A, and E2F1 targeted for degradation by SKP2 and transcriptional repression by E2F7/8.
Paper: To live or let die – complexity within the E2F1 pathway. A Poppy Roworth, et al. Mol Cell Oncol. 2015 Jan-Mar;2(1):e970480. PMC4905241, F1
Pathway figure: Cell cycle-dependent regulation of E2F1
